brassinosteroid biosynthesis I (MetaCyc pathway)

44 reactions in ModelSEED biochemistry, ordered through shared intermediates.

1. Campesterol <=> Campest-4-en-3beta-ol
  Delta5-3-ketosteroid isomerase, rxn07271; EC 5.3.3.1; dG'0 0.0 +/- 0.0 kcal/mol (eQuilibrator)
2. NAD + Campest-4-en-3beta-ol <=> NADH + H+ + Campest-4-en-3-one
  3-beta-hydroxysteroid dehydrogenase, rxn07272; dG'0 2.2 +/- 0.4 kcal/mol (eQuilibrator)
3. NADPH + H+ + Campest-4-en-3-one <=> NADP + 5alpha-Campestan-3-one
  Campest-4-en-3-one,NADPH:steroid 5alpha-reductase, rxn07273; EC 1.3.1.-, 1.3.99.-
4. NADPH + O2 + H+ + Campestanol => H2O + NADP + 6-Deoxocathasterone
  Campesterol,NADPH:brassinosteroid C22alpha-hydroxylase, rxn07287; EC 1.14.13.-
5. O2 + 2 H+ + 6-Deoxocathasterone => H2O + 6-Deoxoteasterone
  6-Deoxocathasterone:brassinosteroid C23alpha-hydroxylase, rxn07281; EC 1.14.-.-
6. 6-Deoxoteasterone => 2 H+ + 3-Dehydro-6-deoxoteasterone
  6-Deoxoteasterone:brassinosteroid C3-oxidoreductase, rxn07282; EC 1.14.-.-; dG'0 -11.3 +/- 0.6 kcal/mol (eQuilibrator)
7. NADPH + O2 + 3-Dehydro-6-deoxoteasterone => H2O + NADP + H+ + 3-Dehydroteasterone
  RXN-11535.c, rxn21917
8. O2 + 6-Deoxotyphasterol => H2O + Typhasterol
  6-Deoxotyphasterol:brassinosteroid C6-oxidase, rxn07290; EC 1.14.-.-
9. Typhasterol => 2 H+ + 3-Dehydroteasterone
  R07469, rxn07301; dG'0 -11.3 +/- 0.6 kcal/mol (eQuilibrator)
10. Campestanol => 2 H+ + 5alpha-Campestan-3-one
  R07466, rxn07298; dG'0 -11.3 +/- 0.6 kcal/mol (eQuilibrator)
11. 6-Deoxotyphasterol => 2 H+ + 3-Dehydro-6-deoxoteasterone
  R07473, rxn07305; dG'0 -11.3 +/- 0.6 kcal/mol (eQuilibrator)
12. O2 + 3-Dehydro-6-deoxoteasterone + Reduced flavin <=> H2O + H+ + Flavin + 3-dehydro-6-hydroxyteasterone
  unnamed reaction, rxn45961
13. O2 + Reduced flavin + 3-dehydro-6-hydroxyteasterone <=> 2 H2O + H+ + Flavin + 3-Dehydroteasterone
  unnamed reaction, rxn40551
14. O2 + 2 H+ + 6-Deoxotyphasterol => H2O + 6-Deoxocastasterone
  R07474, rxn07306
15. O2 + 2 H+ + 6-Deoxocastasterone => H2O + 6alpha-Hydroxy-castasterone
  6-Deoxocastasterone:brassinosteroid C6-oxidase, rxn07283; EC 1.14.-.-
16. 6alpha-Hydroxy-castasterone => 2 H+ + Castasterone
  R07451, rxn07284; EC 1.14.-.-; dG'0 -11.3 +/- 0.6 kcal/mol (eQuilibrator)
17. NADPH + O2 + H+ + Castasterone => H2O + NADP + Brassinolide
  RXN-720.c, rxn24258; EC 1.14.13.-
18. O2 + Campestanol + Donor-H2 <=> H2O + 6alpha-Hydroxycampestanol + Acceptor
  RXN-713.c, rxn24247; EC 1.14.-.-
19. 6alpha-Hydroxycampestanol => 2 H+ + 6-Oxocampestanol
  R07468, rxn07300; dG'0 -11.3 +/- 0.6 kcal/mol (eQuilibrator)
20. NADPH + O2 + H+ + 6-Oxocampestanol => H2O + NADP + Cathasterone
  6-Oxocampestanol,NADPH:brassinosteroid C22alpha-hydroxylase, rxn07274; EC 1.14.13.-
21. O2 + Cathasterone + Donor-H2 <=> H2O + Teasterone + Acceptor
  RXN-716.c, rxn24250; EC 1.14.-.-
22. Teasterone => 2 H+ + 3-Dehydroteasterone
  Teasterone:brassinosteroid C3-oxidoreductase, rxn07277; EC 1.14.-.-; dG'0 -11.3 +/- 0.6 kcal/mol (eQuilibrator)
23. Campestanol + Acceptor <=> 5alpha-Campestan-3-one + Donor-H2
  unnamed reaction, rxn41340
24. O2 + 6-Deoxotyphasterol + Reduced flavin <=> H2O + H+ + Flavin + 6-hydroxytyphasterol
  unnamed reaction, rxn42240
25. O2 + Reduced flavin + 6-hydroxytyphasterol <=> 2 H2O + H+ + Flavin + Typhasterol
  unnamed reaction, rxn48556
26. O2 + Typhasterol + Donor-H2 <=> H2O + Castasterone + Acceptor
  RXN-719.c, rxn24256; EC 1.14.-.-
27. O2 + Castasterone + Reduced flavin <=> H2O + H+ + Brassinolide + Flavin
  unnamed reaction, rxn47541
28. O2 + 6-Deoxotyphasterol + Reduced flavin <=> H2O + H+ + Flavin + 6-Deoxocastasterone
  unnamed reaction, rxn43758
29. O2 + 6-Deoxocastasterone + Reduced flavin <=> H2O + H+ + Flavin + 6alpha-Hydroxy-castasterone
  unnamed reaction, rxn42548
30. O2 + 6alpha-Hydroxy-castasterone + Reduced flavin <=> 2 H2O + H+ + Flavin + Castasterone
  unnamed reaction, rxn40815
31. 6-Deoxotyphasterol + Acceptor <=> 3-Dehydro-6-deoxoteasterone + Donor-H2
  unnamed reaction, rxn46427
32. O2 + Campestanol + Reduced flavin <=> H2O + H+ + Flavin + 6-Deoxocathasterone
  unnamed reaction, rxn47192
33. O2 + 6-Deoxocathasterone + Reduced flavin <=> H2O + H+ + Flavin + 6-Deoxoteasterone
  unnamed reaction, rxn41951
34. NADP + O2 + H+ + 6-Deoxoteasterone => H2O + NADPH + Teasterone
  RXN-11536.c, rxn21918
35. Teasterone + Acceptor <=> 3-Dehydroteasterone + Donor-H2
  unnamed reaction, rxn45726
36. Campest-4-en-3beta-ol => 2 H+ + Campest-4-en-3-one
  RXN-710.c, rxn24245; EC 1.1.1.145; dG'0 -11.3 +/- 0.6 kcal/mol (eQuilibrator)
37. O2 + Typhasterol + Reduced flavin <=> H2O + H+ + Flavin + Castasterone
  unnamed reaction, rxn41315
38. O2 + Reduced flavin + 6-hydroxyteasterone <=> 2 H2O + H+ + Flavin + Teasterone
  unnamed reaction, rxn42217
39. O2 + 6-Oxocampestanol + Reduced flavin <=> H2O + H+ + Flavin + Cathasterone
  unnamed reaction, rxn42484
40. O2 + Cathasterone + Reduced flavin <=> H2O + H+ + Flavin + Teasterone
  unnamed reaction, rxn47763
41. Typhasterol + Acceptor <=> 3-Dehydroteasterone + Donor-H2
  unnamed reaction, rxn43139
42. 6alpha-Hydroxycampestanol + Acceptor <=> 6-Oxocampestanol + Donor-H2
  unnamed reaction, rxn44301
43. O2 + 6-Deoxoteasterone + Reduced flavin <=> H2O + H+ + Flavin + 6-hydroxyteasterone
  unnamed reaction, rxn46923
44. 6-Deoxoteasterone + Acceptor <=> 3-Dehydro-6-deoxoteasterone + Donor-H2
  unnamed reaction, rxn47194

Classes: Brassinosteroid Biosynthesis; Plant Hormone Biosynthesis; Hormone Biosynthesis

Contained in: superpathway of C28 brassinosteroid biosynthesis